Modular composition of the chimeric antigen receptor (CAR) compared to the T-cell receptor (TCR)
Antigen-Specific T-Cell Activation Independently of the MHC: Chimeric Antigen Receptor-Redirected T Cells. Markus Chmielewski, et al. Front Immunol. 2013;4:371. PMC3822734, F1

Modular composition of the chimeric antigen receptor (CAR) compared to the T-cell receptor (TCR). The TCR binds to cognate peptide-loaded MHC (pMHC) by the TCR α and β chains, forms the immunological synapse by clustering accessory components including CD3ζ and CD28, and initiates the downstream signaling pathway for T-cell activation through phosphorylation of the CD3ζ ITAM motives. The CAR, in contrast, is composed of one polypeptide chain; the extracellular single chain fragment of variable region (scFv) antibody domain binds to the target antigen in a MHC-independent fashion. Upon CAR clustering, the intracellular CD3ζ chain, with or without costimulation through members of the CD28 family, initiates the downstream signaling for T-cell activation. Co-receptors may modulate CAR activity. In contrast to a first generation (1°) CAR, second (2°), and third (3°) generation CARs harbor in addition one or more costimulatory moieties in their intracellular part.
